Organism: Actinobacillus succinogenes (strain ATCC 55618 / DSM 22257 / CCUG 43843 / 130Z)

Sub-pathway: CMP-3-deoxy-D-manno-octulosonate from 3-deoxy-D-manno-octulosonate and CTP
Step 1 of 1: 3-deoxy-manno-octulosonate cytidylyltransferase, gene kdsB (Asuc_1726), UniProt A6VQ31, EC 2.7.7.38
  3-deoxy-alpha-D-manno-oct-2-ulosonate + CTP = CMP-3-deoxy-beta-D-manno-octulosonate + diphosphate [RHEA:23448]
  Location: Cytoplasm
  Evidence for the pathway: by sequence model

Pathway: CMP-3-deoxy-D-manno-octulosonate biosynthesis (nucleotide-sugar biosynthesis) in Actinobacillus succinogenes (strain ATCC 55618 / DSM 22257 / CCUG 43843 / 130Z).
